Protein: Chrnb1 (cholinergic receptor nicotinic beta 1 subunit)
Species: Mus musculus
Database: PhosphoSitePlus regulatory sites
Protein type: Channel, cation; Channel, ligand-gated; Membrane protein, integral; Membrane protein, multi-pass
UniProt: P09690

Modified sites with a known effect (1):
- Y390 phosphorylation: WGRGTDEyFIRKPPS | domain Neur_chan_memb | function: molecular association, regulation | protein binding: RAPsyn (induced) | note: increases nAchRB1 clustering | PMID 18987183
